Organism: Halorhodospira halophila (strain DSM 244 / SL1) (Ectothiorhodospira halophila (strain DSM 244 / SL1))

Member: 3-deoxy-manno-octulosonate cytidylyltransferase, gene kdsB (Hhal_1244), UniProt A1WWF7, EC 2.7.7.38
  3-deoxy-alpha-D-manno-oct-2-ulosonate + CTP = CMP-3-deoxy-beta-D-manno-octulosonate + diphosphate [RHEA:23448]
  Location: Cytoplasm
  Function: Activates KDO (a required 8-carbon sugar) for incorporation into bacterial lipopolysaccharide in Gram-negative bacteria.
  Evidence for the pathway: by sequence model

Pathway: lipopolysaccharide biosynthesis (bacterial outer membrane biogenesis) in Halorhodospira halophila (strain DSM 244 / SL1) (Ectothiorhodospira halophila (strain DSM 244 / SL1)).
